Polyprotein P1234 (gene (REFSEQ) BARMAH FOREST VIRUS; NONSTRUCTURAL POLYPROTEIN, UniProt P87515, HMDBP12387); also called P1234, Non-structural polyprotein

Organism: Barmah Forest virus
EC: 2.1.1.-, 2.7.7.-, 3.4.22.-, 3.6.1.15, 3.6.1.74, 3.6.4.13, 3.2.2.-, 2.7.7.19, 2.7.7.48
Specific function: Inactive precursor of the viral replicase, which is activated by cleavages carried out by the viral protease nsP2.The early replication complex formed by the polyprotein P123 and nsP4 synthesizes minus-strand RNAs (By similarity). As soon P123 is cleaved into mature proteins, the plus-strand RNAs synthesis begins (By similarity).The early replication complex formed by the polyprotein P123' and nsP4 synthesizes minus-strand RNAs (Probable). Polyprotein P123' is a short-lived polyprotein that accumulates during early stage of infection (Probable). As soon P123' is cleaved into mature proteins, the plus-strand RNAs synthesis begins (Probable).Cytoplasmic capping enzyme that catalyzes two virus-specific reactions: methyltransferase and nsP1 guanylyltransferase (By similarity). mRNA-capping is necessary since all viral RNAs are synthesized in the cytoplasm, and host capping enzymes are restricted to the nucleus (Probable). The enzymatic reaction involves a covalent link between 7-methyl-GMP and nsP1, whereas eukaryotic capping enzymes form a covalent complex only with GMP (By similarity). nsP1 capping consists in the following reactions: GTP is first methylated into 7-methyl-GMP and then is covalently linked to nsP1 to form the m7GMp-nsP1 complex from which 7-methyl-GMP complex is transferred to the mRNA to create the cap structure (By similarity). NsP1 is needed for the initiation of the minus-strand RNAs synthesis (By similarity). Probably serves as a membrane anchor for the replication complex composed of nsP1-nsP4 (By similarity). Palmitoylated nsP1 is remodeling host cell cytoskeleton, and induces filopodium-like structure formation at the surface of the host cell (By similarity).Multifunctional protein whose N-terminus is part of the RNA polymerase complex and displays NTPase, RNA triphosphatase and helicase activities (By similarity). NTPase and RNA triphosphatase are involved in viral RNA capping and helicase keeps a check on the dsRNA replication intermediates (By similarity). The C-terminus harbors a protease that specifically cleaves the polyproteins and releases the mature proteins (By similarity). Required for the shutoff of minus-strand RNAs synthesis (By similarity). Specifically inhibits the host IFN response by promoting the nuclear export of host STAT1 (By similarity). Also inhibits host transcription by inducing rapid proteasome-dependent degradation of POLR2A, a catalytic subunit of the RNAPII complex (By similarity). The resulting inhibition of cellular protein synthesis serves to ensure maximal viral gene expression and to evade host immune response (By similarity).Seems to be essential for minus-strand RNAs and subgenomic 26S mRNAs synthesis (By similarity). Displays mono-ADP-ribosylhydrolase activity (Probable). ADP-ribosylation is a post-translational modification that controls various processes of the host cell and the virus probably needs to revert it for optimal viral replication (Probable). Binds proteins of FXR family and sequesters them into the viral RNA replication complexes thereby inhibiting the formation of host stress granules on viral mRNAs (Probable). The nsp3-FXR complexes bind viral RNAs and probably orchestrate the assembly of viral replication complexes, thanks to the ability of FXR family members to self-assemble and bind DNA (Probable).Seems to be essential for minus-strand RNAs and subgenomic 26S mRNAs synthesis (By similarity). Displays mono-ADP-ribosylhydrolase activity (By similarity). ADP-ribosylation is a post-translantional modification that controls various processes of the host cell and the virus probably needs to revert it for optimal viral replication (By similarity). Binds proteins of G3BP family and sequesters them into the viral RNA replication complexes thereby inhibiting the formation of host stress granules on viral mRNAs (By similarity). The nsp3'-G3BP complexes bind viral RNAs and probably orchestrate the assembly of viral replication complexes, thanks to the ability of G3BP family members to self-assemble and bind DNA (By similarity).RNA dependent RNA polymerase (By similarity). Replicates genomic and antigenomic RNA by recognizing replications specific signals. The early replication complex formed by the polyprotein P123 and nsP4 synthesizes minus-strand RNAs (By similarity). The late replication complex composed of fully processed nsP1-nsP4 is responsible for the production of genomic and subgenomic plus-strand RNAs (By similarity). The core catalytic domain of nsP4 also possesses terminal adenylyltransferase (TATase) activity that is probably involved in maintenance and repair of the poly(A) tail, an element required for replication of the viral genome (By similarity).
Domains: A1pp; (PF01661), RdRP_2 (PF00978), Viral_helicase1 (PF01443), Vmethyltransf (PF01660), Peptidase_C9 (PF01707)

Gene Ontology:
Biological process: transcription, DNA-dependent; viral RNA genome replication; suppression by virus of host RNA polymerase II activity; 7-methylguanosine mRNA capping
Cellular component: membrane; host cell plasma membrane; host cell nucleus; host cell filopodium; host cell cytoplasmic vesicle membrane
Molecular function: polynucleotide 5'-phosphatase activity; mRNA methyltransferase activity; cysteine-type peptidase activity; RNA-directed RNA polymerase activity; metal ion binding; polynucleotide adenylyltransferase activity; nucleoside-triphosphatase activity; RNA helicase activity; GTP binding; RNA binding; ATP binding

References:
PMID 9018152